Regulated entity: CD3
Type: complex
Organism: Homo sapiens
Identifier: SIGNOR-C432
Members: CD3D, CD3E, CD3G, CD247

Curated causal relations that act on it:
- AP1 (complex: FOS, JUN) up-regulates the activity of CD3 (complex) by binding.
  Evidence (PMID 16473826; Homo sapiens): When T cells encounter antigens via the T cell antigen receptor (TCR), information about the quantity and quality of antigen engagement is relayed to the intracellular signal transduction machinery. The TCR itself lacks a significant intracellular domain. Instead, it is associated with CD3 molecules that contain intracellular signaling domains that couple the TCR/CD3 complex to the downstream signaling machinery.
- LCK (Tyrosine-protein kinase Lck) up-regulates the activity of CD3 (complex) by phosphorylation.
  Evidence (PMID 8626561; Homo sapiens): The binding of Lck to the tyrosine-phosphorylated zeta chain of the TcR would serve to strengthen the interaction of the associated CD4 and the TcR complex, leading to increased avidity for the antigen-major histocompatibility protein complex
- CD247 (T-cell surface glycoprotein CD3 zeta chain) is a component of CD3 (complex).
  Evidence (PMID 12507424; Homo sapiens): The T cell receptor-CD3 complex (TCR-CD3) serves a critical role in the differentiation, survival, and function of T cells, and receptor triggering elicits a complex set of biological responses that serve to protect the organism from infectious agents. The receptor is composed of six different chains that form the TCR heterodimer responsible for ligand recognition, as well as the CD3γε, CD3δε, and ζζ signaling modules.
- CD3D (T-cell surface glycoprotein CD3 delta chain) is a component of CD3 (complex).
  Evidence (PMID 12507424; Homo sapiens): The T cell receptor-CD3 complex (TCR-CD3) serves a critical role in the differentiation, survival, and function of T cells, and receptor triggering elicits a complex set of biological responses that serve to protect the organism from infectious agents. The receptor is composed of six different chains that form the TCR heterodimer responsible for ligand recognition, as well as the CD3γε, CD3δε, and ζζ signaling modules.
- CD3E (T-cell surface glycoprotein CD3 epsilon chain) is a component of CD3 (complex).
  Evidence (PMID 12507424; Homo sapiens): The T cell receptor-CD3 complex (TCR-CD3) serves a critical role in the differentiation, survival, and function of T cells, and receptor triggering elicits a complex set of biological responses that serve to protect the organism from infectious agents. The receptor is composed of six different chains that form the TCR heterodimer responsible for ligand recognition, as well as the CD3γε, CD3δε, and ζζ signaling modules.
- CD3G (T-cell surface glycoprotein CD3 gamma chain) is a component of CD3 (complex).
  Evidence (PMID 12507424; Homo sapiens): The T cell receptor-CD3 complex (TCR-CD3) serves a critical role in the differentiation, survival, and function of T cells, and receptor triggering elicits a complex set of biological responses that serve to protect the organism from infectious agents. The receptor is composed of six different chains that form the TCR heterodimer responsible for ligand recognition, as well as the CD3γε, CD3δε, and ζζ signaling modules.